Pathway: Pathways of neurodegeneration - multiple diseases - Homo sapiens (human) (part 1 of 2)
KEGG pathway hsa05022
Organism: Homo sapiens (human) (Eukaryotes > Animals > Mammals > Primates)
Class: Human Diseases > Neurodegenerative disease

Neurodegeneration is generally defined as progressive, irreversible loss of neurons, which may affect either the peripheral or central nervous system (CNS). Neurodegenerative diseases (NDs) include highly debilitating illnesses, such as Alzheimer (AD), Parkinson disease (PD), amyotrophic lateral sclerosis, Huntington disease, spinocerebellar ataxias, and prion diseases (PrD). The hallmark event, which is thought to be at the root of these diseases, is the progressive accumulation of misfolded protein aggregates. Major basic processes include abnormal protein dynamics due to deficiency of the ubiquitin-proteosome-autophagy system, oxidative stress and free radical formation, endoplasmic reticulum stress, mitochondrial dysfunction and (secondary) disruptions of axonal transport.

## Interactions and regulation
- Key: -> activation, -| inhibition, => induced expression, =| repressed expression, --- binding, -+- dissociation, ..> indirect effect, -/- lost interaction, ... state change.
- Protein --- RPS27A group (RPS27A, UBA52, UBB, UBC)
- PRNP -| the complex of PSMA8 group (PSMA8, PSMA1, PSMA2, PSMA3, PSMA4, PSMA5, PSMA6, PSMA7, PSMB1, PSMB2, PSMB3, PSMB4, PSMB5, PSMB6, PSMB7) + PSMD14 group (PSMD14, ADRM1, PSMC1, PSMC2, PSMC3, PSMC4, PSMC5, PSMC6, PSMD1, PSMD2, PSMD3, PSMD4, PSMD7, PSMD8, PSMD9, PSMD11, PSMD12, PSMD13, SEM1, PSMD6)
- SOD1 -| the complex of PSMA8 group + PSMD14 group
- SNCA -| the complex of PSMA8 group + PSMD14 group
- Amyloid beta protein 40/Amyloid beta protein 42 -| the complex of PSMA8 group + PSMD14 group
- HTT -| the complex of PSMA8 group + PSMD14 group
- TARDBP -> PSMA8 group (indirect effect)
- Amyloid beta protein 40/Amyloid beta protein 42 -> CHRM1/CHRM3/CHRM5; GRIN1 group (GRIN1, GRIN2A, GRIN2B, GRIN2C, GRIN2D)
- Amyloid beta protein 40/Amyloid beta protein 42 -> GRM5 (indirect effect)
- CHRM1/CHRM3/CHRM5 -> GNAQ
- GNAQ -> PLCB1 group (PLCB1, PLCB2, PLCB3, PLCB4, PLCG1)
- PLCB1 group -> Diacylglycerol; D-myo-Inositol 1,4,5-trisphosphate
- Diacylglycerol -> PRKCA/PRKCB/PRKCG
- PRKCA/PRKCB/PRKCG -| TRPC3
- D-myo-Inositol 1,4,5-trisphosphate -> ITPR1/ITPR2/ITPR3
- GRM5 -> GNAQ
- Acetylcholine -> CHRM1/CHRM3/CHRM5
- SPTBN2 -| GRM1 (phosphorylation)
- GRM1 -> GNAQ
- UBE2L3/UBE2L6 --- RPS27A group
- PRNP -> GRIN1 group (indirect effect)
- PSEN1/PSEN2 -> ITPR1/ITPR2/ITPR3; RYR1/RYR2/RYR3
- VAPB -| ATF6
- ATF6 => DDIT3; HSPA5; XBP1
- UBA1/UBA7 --- RPS27A group
- L-Glutamate -> GRM5; GRIN1 group; GRIA1 group (GRIA1, GRIA2, GRIA3, GRIA4)
- PDYN -> GRIN1 group
- HTT -/- DLG4
- DLG4 -> GRIN1 group
- PRKN -> PLCB1 group
- HTT -> ITPR1/ITPR2/ITPR3
- ATXN2L group (ATXN2L, ATXN3, ATXN2, ATXN3L) -> ITPR1/ITPR2/ITPR3
- Calcium cation -> CALML6 group (CALML6, CALML5, CALM1, CALM2, CALM3, CALML3, CALML4)
- CALML6 group -> PPP3CA group (PPP3CA, PPP3CB, PPP3CC, PPP3R1, PPP3R2)
- PPP3CA group -> BAD (dephosphorylation)
- BAD -> CYCS (indirect effect)
- CYCS -> CASP9
- CASP9 -> CASP3
- SOD1 -| HSPA5
- HSPA5 -| ATF6; ERN1; EIF2AK3
- ERN1 -> XBP1; TRAF2
- TRAF2 -> MAP3K5; CASP12
- MAP3K5 -> MAP2K7
- MAP2K7 -> MAPK8/MAPK9/MAPK10 (phosphorylation)
- XBP1 => DDIT3
- EIF2AK3 -> EIF2S1
- EIF2S1 -> ATF4
- ATF4 => DDIT3
- SNCA -| HSPA5
- Amyloid beta protein 40/Amyloid beta protein 42 -> CACNA1B group (CACNA1B, CACNA1C, CACNA1D, CACNA1F, CACNA1S); CHRNA7/CHRFAM7A; FAS
- FAS -> FADD
- FADD -> CASP8
- CASP8 -> BID
- BID -> BAX; BAK1
- PRNP -| CACNA1B group
- HTT -| STX1A
- STX1A -| CACNA1B group
- PRNP -| HSPA5
- HTT -> MAP3K10
- MAP3K10 -> MAP2K7 (phosphorylation)
- Rotenone -| NDUFA11 group (NDUFA11, NDUFS7, NDUFA1, NDUFA2, NDUFA3, COXFA4, NDUFA5, NDUFA6, NDUFA7, NDUFA8, NDUFA9, NDUFA10, NDUFAB1, NDUFB1, NDUFB2, NDUFB3, NDUFB4, NDUFB5, NDUFB6, NDUFB7, NDUFB8, NDUFB9, NDUFB10, NDUFC1, NDUFC2, NDUFS1, NDUFS2, NDUFS3, NDUFV1, NDUFS4, NDUFS5, NDUFS6, NDUFS8, NDUFV2, NDUFV3, NDUFA13, NDUFB11, NDUFA12, COXFA4L2, NDUFC2-KCTD14, 107984365 [NDUFA4], MT-ND1, MT-ND2, MT-ND3, MT-ND4, MT-ND4L, MT-ND5, MT-ND6)
- FASLG -> FAS
- 1-Methyl-4-phenylpyridinium -| NDUFA11 group
- PINK1 -| NDUFA11 group
- SNCA -| NDUFA11 group
- TARDBP -| NDUFA11 group
- LRRK2 -> CYCS (indirect effect)
- HTT -/- the complex of HIP1 + IFT57 + CASP8
- the complex of HIP1 + IFT57 + CASP8 -> CASP3
- CASP12 -> CASP3
- Maneb -| UQCR11 group (UQCR11, CYC1, UQCRQ, UQCR10, UQCRHL, UQCRB, UQCRC1, UQCRC2, UQCRFS1, UQCRH, MT-CYB)
- SOD1 -| VDAC1; TOMM40/TOMM40L
- SOD1 -> Superoxide/Hydrogen peroxide (indirect effect)
- Amyloid beta protein 40/Amyloid beta protein 42 -| COX6B2 group (COX6B2, COX4I1, COX5B, COX6A1, COX6A2, COX6B1, COX6C, COX7A1, COX7A2, COX7B, COX7C, COX8A, COX7B2, COX8C, COX4I2, COX7A2L, COX5A, MT-CO1, MT-CO2, MT-CO3)
- HTT -| SDHA group (SDHA, SDHB, SDHC, SDHD); UQCR11 group
- BCL2 -| VDAC1
- HTRA2 -| CYCS
- TRAP1 -| CYCS
- APAF1 -> CASP9
- PINK1 -/- PRKN
- PRKN -/- MFN1/MFN2
- Amyloid beta protein 40/Amyloid beta protein 42 -> PPID
- Amyloid beta protein 40/Amyloid beta protein 42 -| HSD17B10
- HSD17B10 -> PPIF group (PPIF, SLC25A4, SLC25A5, SLC25A6, VDAC1, VDAC2, VDAC3, SLC25A31)
- PPIF group -> CYCS (indirect effect)
- PPID -> PPIF group
- PARK7 -/- BCL2L1
- BCL2L1 -/- BAX
- BAX -> CYCS (indirect effect)
- PRKN -/- BAX
- TNF -> TNFRSF1A/TNFRSF1B
- TNFRSF1A/TNFRSF1B -> DAXX
- DAXX -> MAP3K5
- MAP3K5 -> MAP2K3; MAP2K6 (phosphorylation)
- MAP2K3 -> MAPK14 group (MAPK14, MAPK11, MAPK13, MAPK12) (phosphorylation)
- MAP2K6 -> MAPK14 group (phosphorylation)
- OPTN -/- MAP1LC3BP1 group (MAP1LC3BP1, MAP1LC3C, MAP1LC3B2, MAP1LC3B, MAP1LC3A)
- NEFL -| KLC3 group (KLC3, KIF5A, KIF5B, KIF5C, KLC1, KLC2, KLC4)
- the complex of TBK1 + TANK -> SMCR8 (phosphorylation)
- the complex of TBK1 + TANK -/- SQSTM1
- SQSTM1 -/- MAP1LC3BP1 group
- RAB1A -/- C9orf72
- C9orf72 -/- the complex of ULK1/ULK2 + ATG13 + ATG101
- the complex of ULK1/ULK2 + ATG13 + ATG101 -> the complex of BECN2/BECN1 + PIK3R4 (phosphorylation)
- AMBRA1 -> BECN2/BECN1 (phosphorylation)
- HTT -| BECN2/BECN1
- ATXN3/ATXN3L -/- BECN2/BECN1
- ALS2 -/- RAB5A
- ALS2 --- RAC1
- PSEN1 -> GSK3B
- GSK3B -| KLC3 group (phosphorylation)
- NEFM -| KLC3 group
- NEFH -| KLC3 group
- MTOR -| ULK1/ULK2
- ATG101 -> RB1CC1 (phosphorylation)
- the complex of BECN2/BECN1 + PIK3R4 + NRBF2 + PIK3C3 + ATG14 -> 1-Phosphatidyl-1D-myo-inositol 3-phosphate
- 1-Phosphatidyl-1D-myo-inositol 3-phosphate -> WIPI2/WIPI1; ZFYVE1
- ATG2A/ATG2B --- WIPI2/WIPI1
- Calcium cation -> PPP3CA group; CAPN1/CAPN2
- CAPN1/CAPN2 -> CDK5R1
- PPP3CA group -> GSK3B
- GSK3B -> MAPT (phosphorylation)
- MAPT -| TUBA1B group (TUBA1B, TUBA3E, TUBA3D, TUBA8, TUBA4A, TUBA3C, TUBA1A, TUBAL3, TUBA1C); TUBB3 group (TUBB3, TUBB4A, TUBB4B, TUBB, TUBB8B, TUBB8, TUBB2B, TUBB2A, TUBB1, TUBB6, 124908013 [TUBB], 124908015 [TUBB], 124908041 [TUBB])
- CALML6 group -> CAMK2A group (CAMK2A, CAMK2B, CAMK2D, CAMK2G)
- CAMK2A group -> MAPT (phosphorylation)
- CDK5R1 -> MAPT (phosphorylation)
- PRNP -> GSK3B; CSNK2A1 group (CSNK2A1, CSNK2A2, CSNK2B, CSNK2A3)
- CSNK2A1 group -| KLC3 group (phosphorylation)
- HTT -> MAPK8/MAPK9/MAPK10
- MAPK8/MAPK9/MAPK10 -| KLC3 group (phosphorylation)
- FZD10 group (FZD10, FZD2, FZD5, FZD3, FZD1, FZD4, FZD6, FZD7, FZD8, FZD9) -> DVL1/DVL2/DVL3
- DVL1/DVL2/DVL3 -| GSK3B
- GSK3B -| CTNNB1 (phosphorylation)
- CDK5 -> MAPT (phosphorylation)
- SOD1 -| DNAL4 group (DNAL4, DNAH14, DNAH2, DNAH5, DNAH6, DNAH8, DNAH9, DNAH10, DNAH12, DNAH1, DNAI1, DNAH3, DNAH7, DNAI2, DNALI1, DNAL1, DNAH17, DNAH11)
- Amyloid beta protein 40/Amyloid beta protein 42 -> AGER
- Amyloid beta protein 40/Amyloid beta protein 42 -> DKK1/DKK4/DKK2 (indirect effect)
- DKK1/DKK4/DKK2 -| WNT16 group (WNT16, WNT4, WNT1, WNT2, WNT3, WNT5A, WNT6, WNT7A, WNT7B, WNT8A, WNT8B, WNT10B, WNT11, WNT2B, WNT9A, WNT9B, WNT10A, WNT5B, WNT3A)
- WNT16 group -> the complex of LRP6/LRP5 + FZD10 group
- AGER -> HRAS/KRAS/NRAS; CYBB/NOX1/NOX4
- CYBB/NOX1/NOX4 -> Superoxide
- Superoxide -> NFKB1/RELA
- NFKB1/RELA => NOS2; PTGS2; TNF; IL6; IL1A/IL1B; CSF1
- HRAS/KRAS/NRAS -> ARAF/RAF1/BRAF
- ARAF/RAF1/BRAF -> MAP2K1/MAP2K2 (phosphorylation)
- MAP2K1/MAP2K2 -> MAPK1/MAPK3 (phosphorylation)
- [Protein]-N(epsilon)-(carboxymethyl)lysine/[Protein]-N(epsilon)-(carboxyethyl)lysine/[Protein]-pyrraline -> AGER

## Genes
- TANK (10010): TRAF family member associated NFKB activator [K12650]
- FRAT1 (10023): FRAT regulator of Wnt signaling pathway 1 [K03069]
- CASP12 (100506742): caspase 12 (gene/pseudogene) [K04741; EC 3.4.22.-]
- NDUFC2-KCTD14 (100532726): NDUFC2-KCTD14 readthrough [K03968]
- PPIF (10105): peptidylprolyl isomerase F [K09565; EC 5.2.1.8]
- ACTR1B (10120): actin related protein 1B [K16575]
- ACTR1A (10121): actin related protein 1A [K16575]
- DNAL4 (10126): dynein axonemal light chain 4 [K10412]
- TRAP1 (10131): TNF receptor associated protein 1 [K09488]
- OPTN (10133): optineurin [K19946]
- CDK5 (1020): cyclin dependent kinase 5 [K02090; EC 2.7.11.22]
- PSMD14 (10213): proteasome 26S subunit, non-ATPase 14 [K03030]
- SIGMAR1 (10280): sigma non-opioid intracellular receptor 1 [K20719]
- TPTEP2-CSNK1E (102800317): TPTEP2-CSNK1E readthrough [K08960; EC 2.7.11.1]
- APC2 (10297): APC regulator of Wnt signaling pathway 2 [K02085]
- TUBA1B (10376): tubulin alpha 1b [K07374]
- TUBB3 (10381): tubulin beta 3 class III [K07375]
- TUBB4A (10382): tubulin beta 4A class IVa [K07375]
- TUBB4B (10383): tubulin beta 4B class IVb [K07375]
- TOMM40 (10452): translocase of outer mitochondrial membrane 40 [K11518]
- ATP5PD (10476): ATP synthase peripheral stalk subunit d [K02138]
- DCTN2 (10540): dynactin subunit 2 [K10424]
- DCTN6 (10671): dynactin subunit 6 [K10428]
- 107984365: cytochrome c oxidase subunit NDUFA4-like [K03948]
- UQCR11 (10975): ubiquinol-cytochrome c reductase, complex III subunit XI [K00420]
- ADRM1 (11047): ADRM1 26S proteasome ubiquitin receptor [K06691]
- FZD10 (11211): frizzled class receptor 10 [K02842]
- DCTN3 (11258): dynactin subunit 3 [K10425]
- TUBA3E (112714): tubulin alpha 3e [K07374]
- ATXN2L (11273): ataxin 2 like [K23625]
- CHRM1 (1128): cholinergic receptor muscarinic 1 [K04129]
- CHRM3 (1131): cholinergic receptor muscarinic 3 [K04131]
- PARK7 (11315): Parkinsonism associated deglycase [K05687; EC 3.5.1.124]
- CHRM5 (1133): cholinergic receptor muscarinic 5 [K04133]
- TUBA3D (113457): tubulin alpha 3d [K07374]
- CHRNA7 (1139): cholinergic receptor nicotinic alpha 7 subunit [K04809]
- RAB39B (116442): RAB39B, member RAS oncogene family [K07925]
- UBE2J2 (118424): ubiquitin conjugating enzyme E2 J2 [K04554; EC 2.3.2.23]
- LRRK2 (120892): leucine rich repeat kinase 2 [K08844; EC 2.7.11.1]
- CSNK1A1L (122011): casein kinase 1 alpha 1 like [K08957; EC 2.7.11.1]
- COX6B2 (125965): cytochrome c oxidase subunit 6B2 [K02267]
- NDUFA11 (126328): NADH:ubiquinone oxidoreductase subunit A11 [K03956]
- DNAH14 (127602): dynein axonemal heavy chain 14 [K10408]
- COX4I1 (1327): cytochrome c oxidase subunit 4I1 [K02263]
- COX5B (1329): cytochrome c oxidase subunit 5B [K02265]
- COX6A1 (1337): cytochrome c oxidase subunit 6A1 [K02266]
- COX6A2 (1339): cytochrome c oxidase subunit 6A2 [K02266]
- COX6B1 (1340): cytochrome c oxidase subunit 6B1 [K02267]
- COX6C (1345): cytochrome c oxidase subunit 6C [K02268]
- COX7A1 (1346): cytochrome c oxidase subunit 7A1 [K02270]
- COX7A2 (1347): cytochrome c oxidase subunit 7A2 [K02270]
- COX7B (1349): cytochrome c oxidase subunit 7B [K02271]
- COX7C (1350): cytochrome c oxidase subunit 7C [K02272]
- COX8A (1351): cytochrome c oxidase subunit 8A [K02273]
- SMCR8 (140775): SMCR8-C9orf72 complex subunit [K23611]
- MAPK14 (1432): mitogen-activated protein kinase 14 [K04441; EC 2.7.11.24]
- PSMA8 (143471): proteasome 20S subunit alpha 8 [K02731; EC 3.4.25.1]
- CSF1 (1435): colony stimulating factor 1 [K05453]
- CSNK1A1 (1452): casein kinase 1 alpha 1 [K08957; EC 2.7.11.1]
- CSNK1E (1454): casein kinase 1 epsilon [K08960; EC 2.7.11.1]
- CSNK2A1 (1457): casein kinase 2 alpha 1 [K03097; EC 2.7.11.1]
- CSNK2A2 (1459): casein kinase 2 alpha 2 [K03097; EC 2.7.11.1]
- CSNK2B (1460): casein kinase 2 beta [K03115]
- DNAH2 (146754): dynein axonemal heavy chain 2 [K10408]
- KLC3 (147700): kinesin light chain 3 [K10407]
- CTNNB1 (1499): catenin beta 1 [K02105]
- CYBB (1536): cytochrome b-245 beta chain [K08008, K21421; EC 1.-.-.-]
- CYC1 (1537): cytochrome c1 [K00413]
- DAXX (1616): death domain associated protein [K02308]
- CALML6 (163688): calmodulin like 6 [K02183]
- DCTN1 (1639): dynactin subunit 1 [K04648]
- DDIT3 (1649): DNA damage inducible transcript 3 [K04452]
- COX7B2 (170712): cytochrome c oxidase subunit 7B2 [K02271]
- DLG4 (1742): discs large MAGUK scaffold protein 4 [K11828]
- DNAH5 (1767): dynein axonemal heavy chain 5 [K10408]
- DNAH6 (1768): dynein axonemal heavy chain 6 [K10408]
- DNAH8 (1769): dynein axonemal heavy chain 8 [K10408]
- AGER (177): advanced glycosylation end-product specific receptor [K19722]
- DNAH9 (1770): dynein axonemal heavy chain 9 [K10408]
- DVL1 (1855): dishevelled segment polarity protein 1 [K02353]
- DVL2 (1856): dishevelled segment polarity protein 2 [K02353]
- DVL3 (1857): dishevelled segment polarity protein 3 [K02353]
- DNAH10 (196385): dynein axonemal heavy chain 10 [K10408]
- EIF2S1 (1965): eukaryotic translation initiation factor 2 subunit alpha [K03237]
- DNAH12 (201625): dynein axonemal heavy chain 12 [K10408]
- TUBB (203068): tubulin beta class I [K07375]
- C9orf72 (203228): C9orf72-SMCR8 complex subunit [K23609]
- ERN1 (2081): endoplasmic reticulum to nucleus signaling 1 [K08852; EC 2.7.11.1, 3.1.26.-]
- ATG14 (22863): autophagy related 14 [K17889]
- ATF6 (22926): activating transcription factor 6 [K09054]
- DKK1 (22943): dickkopf Wnt signaling pathway inhibitor 1 [K02165]
- ATG2A (23130): autophagy related 2A [K17906]
- PLCB1 (23236): phospholipase C beta 1 [K05858; EC 3.1.4.11]
- FRAT2 (23401): FRAT regulator of Wnt signaling pathway 2 [K03096]
- TARDBP (23435): TAR DNA binding protein [K23600]
- MTOR (2475): mechanistic target of rapamycin kinase [K07203; EC 2.7.11.1]
- FUS (2521): FUS RNA binding protein [K13098]
- FZD2 (2535): frizzled class receptor 2 [K02235]
- GPX6 (257202): glutathione peroxidase 6 [K00432; EC 1.11.1.9]
- CHMP2B (25978): charged multivesicular body protein 2B [K12192]
- DNAH1 (25981): dynein axonemal heavy chain 1 [K10408]
- TUBB8B (260334): tubulin beta 8B [K07375]
- WIPI2 (26100): WD repeat domain, phosphoinositide interacting 2 [K17908]
- DNAI1 (27019): dynein axonemal intermediate chain 1 [K10409]
- NOX1 (27035): NADPH oxidase 1 [K08008]
- UQCRQ (27089): ubiquinol-cytochrome c reductase complex III subunit VII [K00418]
- DKK4 (27121): dickkopf Wnt signaling pathway inhibitor 4 [K02165]
- DKK2 (27123): dickkopf Wnt signaling pathway inhibitor 2 [K02165]
- HTRA2 (27429): HtrA serine peptidase 2 [K08669; EC 3.4.21.108]
- GNAQ (2776): G protein subunit alpha q [K04634]
- CSNK2A3 (283106): casein kinase 2 alpha 3 [K03097; EC 2.7.11.1]
- GPR37 (2861): G protein-coupled receptor 37 [K04243]
- GPX1 (2876): glutathione peroxidase 1 [K00432; EC 1.11.1.9]
- GPX2 (2877): glutathione peroxidase 2 [K00432; EC 1.11.1.9]
- GPX3 (2878): glutathione peroxidase 3 [K00432; EC 1.11.1.9]
- GPX5 (2880): glutathione peroxidase 5 [K00432; EC 1.11.1.9]
- GPX7 (2882): glutathione peroxidase 7 [K00432; EC 1.11.1.9]
- GRIA1 (2890): glutamate ionotropic receptor AMPA type subunit 1 [K05197]
- GRIA2 (2891): glutamate ionotropic receptor AMPA type subunit 2 [K05198]
- GRIA3 (2892): glutamate ionotropic receptor AMPA type subunit 3 [K05199]
- GRIA4 (2893): glutamate ionotropic receptor AMPA type subunit 4 [K05200]
- GRIN1 (2902): glutamate ionotropic receptor NMDA type subunit 1 [K05208]
- GRIN2A (2903): glutamate ionotropic receptor NMDA type subunit 2A [K05209]
- GRIN2B (2904): glutamate ionotropic receptor NMDA type subunit 2B [K05210]
- GRIN2C (2905): glutamate ionotropic receptor NMDA type subunit 2C [K05211]
- GRIN2D (2906): glutamate ionotropic receptor NMDA type subunit 2D [K05212]
- SLC25A4 (291): solute carrier family 25 member 4 [K05863]
- GRM1 (2911): glutamate metabotropic receptor 1 [K04603]
- TBK1 (29110): TANK binding kinase 1 [K05410; EC 2.7.11.10]
- GRM5 (2915): glutamate metabotropic receptor 5 [K04604]
- SLC25A5 (292): solute carrier family 25 member 5 [K05863]
- SLC25A6 (293): solute carrier family 25 member 6 [K05863]
- GSK3B (2932): glycogen synthase kinase 3 beta [K03083; EC 2.7.11.26]
- UQCR10 (29796): ubiquinol-cytochrome c reductase, complex III subunit X [K00419]
- NRBF2 (29982): nuclear receptor binding factor 2 [K21246]
- HSD17B10 (3028): hydroxysteroid 17-beta dehydrogenase 10 [K08683; EC 1.1.1.35, 1.1.1.178]
- HTT (3064): huntingtin [K04533]
- PIK3R4 (30849): phosphoinositide-3-kinase regulatory subunit 4 [K08333; EC 2.7.11.1]
- HIP1 (3092): huntingtin interacting protein 1 [K04559]
- APAF1 (317): apoptotic peptidase activating factor 1 [K02084]
- APC (324): APC regulator of Wnt signaling pathway [K02085]
- HRAS (3265): HRas proto-oncogene, GTPase [K02833]
- HSPA5 (3309): heat shock protein family A (Hsp70) member 5 [K09490; EC 5.6.1.10]
- COX8C (341947): cytochrome c oxidase subunit 8C [K02273]
- ATXN1L (342371): ataxin 1 like [K23616]
- TUBB8 (347688): tubulin beta 8 class VIII [K07375]
- TUBB2B (347733): tubulin beta 2B class IIb [K07375]
- APP (351): amyloid beta precursor protein [K04520]
- FAS (355): Fas cell surface death receptor [K04390]
- IL1A (3552): interleukin 1 alpha [K04383]
- IL1B (3553): interleukin 1 beta [K04519]
- FASLG (356): Fas ligand [K04389]
- IL6 (3569): interleukin 6 [K05405]
- ARAF (369): A-Raf proto-oncogene, serine/threonine kinase [K08845; EC 2.7.11.1]
- ITPR1 (3708): inositol 1,4,5-trisphosphate receptor type 1 [K04958]
- ITPR2 (3709): inositol 1,4,5-trisphosphate receptor type 2 [K04959]
- ITPR3 (3710): inositol 1,4,5-trisphosphate receptor type 3 [K04960]
- NDUFS7 (374291): NADH:ubiquinone oxidoreductase core subunit S7 [K03940; EC 7.1.1.2]
- KIF5A (3798): kinesin family member 5A [K10396; EC 5.6.1.3]
- KIF5B (3799): kinesin family member 5B [K10396; EC 5.6.1.3]
- KIF5C (3800): kinesin family member 5C [K10396; EC 5.6.1.3]
- KLC1 (3831): kinesin light chain 1 [K10407]
- KRAS (3845): KRAS proto-oncogene, GTPase [K07827]
- MAP1LC3BP1 (392288): microtubule associated protein 1 light chain 3 beta pseudogene 1 [K10435]
- LRP6 (4040): LDL receptor related protein 6 [K03068]
- LRP5 (4041): LDL receptor related protein 5 [K03068]
- MAPT (4137): microtubule associated protein tau [K04380]
- MAP3K5 (4217): mitogen-activated protein kinase kinase kinase 5 [K04426; EC 2.7.11.25]
- RAB8A (4218): RAB8A, member RAS oncogene family [K07901]
- ATXN3 (4287): ataxin 3 [K11863; EC 3.4.22.-]
- MAP3K10 (4294): mitogen-activated protein kinase kinase kinase 10 [K04418; EC 2.7.11.25]
- UQCRHL (440567): ubiquinol-cytochrome c reductase hinge protein like [K00416]
- MAP1LC3C (440738): microtubule associated protein 1 light chain 3 gamma [K10435]
- BECN2 (441925): beclin 2 [K08334]
- MT-ATP6 (4508): ATP synthase F0 subunit 6 [K02126]
- MT-ATP8 (4509): ATP synthase F0 subunit 8 [K02125]
- MT-CO1 (4512): cytochrome c oxidase subunit I [K02256; EC 7.1.1.9]
- MT-CO2 (4513): cytochrome c oxidase subunit II [K02261]
- MT-CO3 (4514): cytochrome c oxidase subunit III [K02262]
- MT-CYB (4519): cytochrome b [K00412]
- MT-ND1 (4535): NADH dehydrogenase subunit 1 [K03878; EC 7.1.1.2]
- MT-ND2 (4536): NADH dehydrogenase subunit 2 [K03879; EC 7.1.1.2]
- MT-ND3 (4537): NADH dehydrogenase subunit 3 [K03880; EC 7.1.1.2]
- MT-ND4 (4538): NADH dehydrogenase subunit 4 [K03881; EC 7.1.1.2]
- MT-ND4L (4539): NADH dehydrogenase subunit 4L [K03882; EC 7.1.1.2]
- MT-ND5 (4540): NADH dehydrogenase subunit 5 [K03883; EC 7.1.1.2]
- MT-ND6 (4541): NADH dehydrogenase subunit 6 [K03884; EC 7.1.1.2]
- ATF4 (468): activating transcription factor 4 [K04374]
- NDUFA1 (4694): NADH:ubiquinone oxidoreductase subunit A1 [K03945]
- NDUFA2 (4695): NADH:ubiquinone oxidoreductase subunit A2 [K03946]
- NDUFA3 (4696): NADH:ubiquinone oxidoreductase subunit A3 [K03947]
- COXFA4 (4697): cytochrome c oxidase associated subunit FA4 [K03948]
- NDUFA5 (4698): NADH:ubiquinone oxidoreductase subunit A5 [K03949]
